# Vascular endothelial growth factor receptor 2 (KDR, UniProt P35968)

Organism: Homo sapiens
EC: 2.7.10.1

## Function
Receptor for VEGF or VEGFC. Has a tyrosine-protein kinase activity. The VEGF-kinase ligand/receptor signaling system plays a key role in vascular development and regulation of vascular permeability. In case of HIV-1 infection, the interaction with extracellular viral Tat protein seems to enhance angiogenesis in Kaposi's sarcoma lesions